Curated chemical-gene interactions, Comparative Toxicogenomics Database
Organism: Oryctolagus cuniculus

Interactions in context:
- CYP2E1 protein affects the metabolism of the compound (PMID 10910959)
- CYP2E1 protein results in decreased nitrosation of the compound (PMID 10910959)
- CYP2E1 protein results in increased metabolism of the compound (PMID 8625499)

Compound: N-nitroso(di-n-propyl)amine (MeSH C013161)
